MNXR164372: reaction in the MetaNetX namespace

Reaction: dihydrotoxoflavin (MNXM1100867) + (4R,5R)-1,2-dithiane-4,5-diol (MNXM1105777) = L-1,4-dithiothreitol (MNXM735884) + toxoflavin (MNXM87509)
Mass and charge balanced.
Compounds:
- dihydrotoxoflavin (MNXM1100867; metacycM:CPD-21060), C7H9N5O2, charge 0, SMILES CN1N=CNC2=C1NC(=O)N(C)C2=O
- (4R,5R)-1,2-dithiane-4,5-diol (MNXM1105777; chebi:42147), C4H8O2S2, charge 0, SMILES O[C@H]1CSSC[C@@H]1O
- L-1,4-dithiothreitol (MNXM735884; chebi:42106), C4H10O2S2, charge 0, SMILES O[C@@H](CS)[C@@H](O)CS
- toxoflavin (MNXM87509; chebi:80729), C7H7N5O2, charge 0, SMILES CN1N=CN=C2C(=O)N(C)C(=O)N=C21

The same reaction in each source database:
- MetaCyc RXN-19527: toxoflavin + L-dithiothreitol => dihydrotoxoflavin + oxidized dithiothreitol
